Greb1l mouse PMID:37852253
Organism: Mus musculus
Type: Gene Ontology causal activity model
Gene products: Greb1l

Activities:
1. activity of Greb1l [mutant phenotype: PMID 37852253]
   is causally upstream of or within embryonic heart tube development [mutant phenotype: PMID 37852253]

2. activity of Greb1l [mutant phenotype: PMID 37852253]
   is causally upstream of or within outflow tract morphogenesis [mutant phenotype: PMID 37852253]

3. activity of Greb1l [mutant phenotype: PMID 37852253]
   is causally upstream of or within ribosome biogenesis [mutant phenotype: PMID 37852253]

4. activity of Greb1l [mutant phenotype: PMID 37852253]
   is causally upstream of or within retinoic acid receptor signaling pathway [mutant phenotype: PMID 37852253]

5. activity of Greb1l [mutant phenotype: PMID 37852253]
   is causally upstream of or within cardiac muscle cell differentiation [mutant phenotype: PMID 37852253]